A drug group

## Class
* Vitamin and mineral
* DG01692  Chelator

The drug group described above: Edetate
KEGG drug group DG01152

## Members
* D00052  Edetic acid (NF/INN)
* D00571  Edetate calcium disodium anhydrous (USP)
* D01802  Edetate disodium (USP); Disodium edetate hydrate (JP19)
* D03943  Edetate calcium disodium (USP); Calcium sodium edetate hydrate (JP19); Sodium calcium edetate (INN)  <JP/US>
* D03944  Edetate dipotassium (USAN)
* D03945  Disodium edetate
* D03946  Edetate sodium (USAN)
* D03947  Edetate trisodium (USAN)
* D07934  Edetate calcium disodium
* D07935  Dicobalt edetate (INN)

## Comment
* ATC code: V03AB03
